iY75_1357: Aromatic Acid Breakdown
Organism: Escherichia coli str. K-12 substr. W3110
12 reactions and 12 genes.

reaction | equation | compartment | EC | gene rule | PMID
3NTYROXDApp: 3 Nitrotyramine oxygen oxidoreductase deaminating  flavin containing   periplasm | 3 Nitrotyramine + H2O + O2 -> 4 Hydroxy 3 Nitro Phenylacetaldehyde + Hydrogen peroxide + Ammonium | periplasm | - | tynA | -
4H3NALDD: Aldehyde dehydrogenase  4 hydroxy 3 nitrophenylacetaldehyde  NAD | 4 Hydroxy 3 Nitro Phenylacetaldehyde + H2O + Nicotinamide adenine dinucleotide -> 4 Hydroxy 3 Nitro Phenylacetic acid + 2 H+ + Nicotinamide adenine dinucleotide - reduced | cytosol | - | Y7U_RS07285 | -
4HALDD: Aldehyde dehydrogenase  4 hydroxyphenylacetaldehyde  NAD | 4-Hydroxyphenylacetaldehyde + H2O + Nicotinamide adenine dinucleotide -> 4-Hydroxyphenylacetate + 2 H+ + Nicotinamide adenine dinucleotide - reduced | cytosol | 1.2.1.53 | Y7U_RS07285 | -
PACt1: Phenylacetic acid transport via outer membrane porin | Phenylacetic acid [extracellular space] <-> Phenylacetic acid [periplasm] | several | - | Y7U_RS01230 or Y7U_RS04825 or Y7U_RS07240 or Y7U_RS11575 | -
3PHACOAOR: Phenylacetyl CoA oxygenase/reductase | Hydrogen + O2 + Phenylacetyl-CoA -> 2 3 Dihydroxy 2 3 dihydrophenylacetyl CoA | cytosol | - | (paaA and paaB and Y7U_RS07310 and Y7U_RS07315 and Y7U_RS07320) or (paaA and paaB and Y7U_RS07310 and Y7U_RS07315) | -
35PHACTE: Phenylacetyl CoA thioesterase | 3 5 Dihydroxyphenylacetyl CoA + H2O -> 3 5 Dihydroxyphenylacetic acid + Coenzyme A | cytosol | - | Y7U_RS07340 | -
PHACTE: Phenylacetyl CoA thioesterase | H2O + Phenylacetyl-CoA -> Coenzyme A + Phenylacetic acid | cytosol | 3.1.2.23, 3.1.2.-, 3.1.2.20 | Y7U_RS07340 | -
4PHACTE: Phenylacetyl CoA thioesterase | H2O + 4 Hydroxyphenylacetyl CoA -> 4-Hydroxyphenylacetate + Coenzyme A | cytosol | 3.1.2.20 | Y7U_RS07340 | -
2PHACTE: Phenylacetyl CoA thioesterase | 2 Hydroxyphenylacetyl CoA + H2O -> 2-Hydroxyphenylacetate + Coenzyme A | cytosol | - | Y7U_RS07340 | -
3PHACTE: Phenylacetyl CoA thioesterase | 3 Hydroxyphenylacetyl CoA + H2O -> 3 Hydroxyphenylacetic acid + Coenzyme A | cytosol | 3.1.2.23, 3.1.2.20 | Y7U_RS07340 | -
34PHACTE: Phenylacetyl CoA thioesterase | 3 4 Dihydroxyphenylacetyl CoA + H2O -> 3,4-Dihydroxyphenylacetaldehyde + Coenzyme A | cytosol | - | Y7U_RS07340 | -
34DHALDD: Aldehyde dehydrogenase  3 4 dihydroxyphenylacetaldehyde  NAD | 3,4-Dihydroxyphenylacetaldehyde + H2O + Nicotinamide adenine dinucleotide -> 3-4-Dihydroxyphenylacetate + 2 H+ + Nicotinamide adenine dinucleotide - reduced | cytosol | 1.2.1.5, 1.2.1.29, 1.2.1.3 | Y7U_RS07285 | -

Genes: tynA, Y7U_RS07285, Y7U_RS01230, Y7U_RS04825, Y7U_RS07240, Y7U_RS11575, paaA, paaB, Y7U_RS07310, Y7U_RS07315, Y7U_RS07320, Y7U_RS07340